Target: ANKRD13C
Organism: Homo sapiens
Identifier: Q8N6S4
Protein name: Ankyrin repeat domain-containing protein 13C

Regulation collected from pathway and interaction resources:
- AR (Androgen receptor) regulates transcription of ANKRD13C [HTRIdb; PMID 20610535]
- Binding partners, no direction known: PTGDR [BioGRID, Lit-BM-17; PMID 23762421, 20959461]

Intercellular roles and location: intracellular